Pathway figure: Protective effects of Sestrins in cardiovascular diseases, metabolic disorders, neurodegenerative diseases, and cancer
Paper: Sestrin2 as a Novel Biomarker and Therapeutic Target for Various Diseases. Mazhar Pasha, et al. Oxid Med Cell Longev. 2017;2017:3296294. PMC5485329, F4

Caption: Protective effects of Sestrins in cardiovascular diseases, metabolic disorders, neurodegenerative diseases, and cancer. The antioxidant effects of Sestrins are primarily responsible for their protective effects against neurodegenerative diseases and other disease states associated with significant accumulation of ROS. Additionally, by modulating mTOR/AMPK signaling pathway by Sestrin2 indirectly represses tumor growth and activates autophagy. Consequently, autophagy activation confers a protective role of metabolic and heart diseases and aging. ATG1/13: autophagy-related protein 1 and 13; mTOR: mammalian target of rapamycin.
